ROR2
Organism: Homo sapiens

Complexes listed under this subunit:
ROR2 x2 [PDB; PDB:3zzw, PDB:4gt4]